PKMYT1 (Homo sapiens): relations recorded in PhosphoSitePlus

PKMYT1 controls phosphorylation of CDK1 [PMID 1532335, 1850698, 7743995, 7841526, 8428596, 8441405 and 274 more].
PKMYT1 has its phosphorylation controlled by PLK1 [PMID 12738781, 15692562, 18615013, 18691976, 24719451, 26597303 and 2 more].